Text mining of the figure suggests these Homo sapiens genes: RUNX2, 100187907, DCSTAMP

Caption: Differential mechanisms of CK2.3 in osteoblastogenesis and osteoclastogenesis. CK2.3 activates SMAD, AKT, and ERK, resulting in the upregulation of the osteoblastic master transcription factor RUNX2, which promotes osteoblastogenesis. On the other hand, CK2.3 activates ERK, resulting in the downregulation of the master transcription factor NFATc1, which inhibits osteoclastogenesis.
Paper: A Synthetic Peptide, CK2.3, Inhibits RANKL-Induced Osteoclastogenesis through BMPRIa and ERK Signaling Pathway. John Nguyen, et al. J Dev Biol. 2020 Sep;8(3):12. PMC7557985, Figure 11
Pathway figure: Differential mechanisms of CK2.3 in osteoblastogenesis and osteoclastogenesis
